# NrdR regulon

Organism: Cupriavidus taiwanensis
Source: RegPrecise 3
Regulator type: Transcription factor
Regulation mode: repressor
Size: 1 genes in 1 operons
Method: comparative genomics reconstruction; positions are relative to the first gene's start codon

Regulated operons:
- nrdA. Site: CCACTACATCTAGTAG at -251 (score 4.8). Genes: nrdA (RALTA_A2686): Ribonucleotide reductase of class Ia (aerobic), alpha subunit (EC 1.17.4.1).

Biological process: Deoxyribonucleotide biosynthesis
Effector: Deoxyribonucleotides
Regulator family: NrdR
Regulator locus tag: RALTA_A2323
Regulog: NrdR - Ralstonia
